Organism: Mus musculus
Assembly: Heterotrimer

Components:
Prkab2 (5'-AMP-activated protein kinase subunit beta-2, UniProt Q6PAM0), 1 copy
Prkag3 (5'-AMP-activated protein kinase subunit gamma-3, UniProt Q8BGM7), 1 copy
Prkaa2 (5'-AMP-activated protein kinase catalytic subunit alpha-2, UniProt Q8BRK8), 1 copy

EC: 2.7.11.1, 2.7.11.27, 2.7.11.31
Rhea reactions: RHEA:17989, RHEA:20333, RHEA:23172, RHEA:46608
Evidence: biological system reconstruction evidence based on homology evidence used in manual assertion (ECO:0005610)
References: PMID 17038425, PMID 25412657, PMID 30423971

Complex: AMPK complex, alpha2-beta2-gamma3 variant
Complex Portal accession: CPX-5854
Also called: AMPK complex; AMP-activated protein kinase complex

Energy sensor serine/threonine kinase that plays a key role in regulating cellular energy metabolism. Energy stress manifests as a drop in the ratio of adenosine triphosphate (ATP) to AMP/ADP, which activates AMPK's kinase activity, allowing it to upregulate ATP-generating catabolic pathways and to reduce energy-consuming catabolic pathways and cellular programs: inhibits protein, carbohydrate and lipid biosynthesis, as well as cell growth and proliferation. AMPK acts via direct phosphorylation of metabolic enzymes, and by longer-term effects via phosphorylation of transcription regulators. Only three AMPK complexes are present in skeletal muscle: alpha2-beta2-gamma3 (CPX-5854) which is activated during exercises; and alpha1-beta2-gamma1(CPX-5853) and alpha2-beta2-gamma1 (CPX-5851) predominant in resting conditions.

Properties: Heterotrimer consisting of a catalytic alpha-subunit (Prkaa1 or Prkaa2), a scaffolding beta-subunit (Prkab1 or Prkab2) and a regulatory gamma-subunit (Prkag1, Prkag2 or Prkag3) subunits. The beta scaffolding subunit mediates AMPK assembly by bridging alpha and gamma subunits. Alterations in AMP/ATP ratio are sensed by the gamma subunit through four cystathionine beta-synthase (CBS) motifs forming three AMP binding sites, two of which are exchangeable with ATP. The alpha catalytic subunit contains an N-terminal Ser/Thr kinase domain (KD), a putative autoinhibitory domain (AID) and a C-terminal region required for beta subunit binding. AMPK is activated (approximately 1000-fold) via phosphorylation of a conserved threonine in the activation loop of the KD by upstream protein kinases. Binding of AMP to the non-catalytic gamma subunit results in allosteric activation, inducing phosphorylation on Thr-172 of the alpha subunit.

Gene Ontology: AMP-activated protein kinase activity (GO:0004679); cellular response to nutrient levels (GO:0031669); ATP binding (GO:0005524); nucleotide-activated protein kinase complex (GO:0031588); AMP binding (GO:0016208); [hydroxymethylglutaryl-CoA reductase (NADPH)] kinase activity (GO:0047322)